Caption: KEGG pathway on pentose phosphate pathway of the gut microbiota of A. cerena indica. (A) feeding (blue), (B) non-FEEDING (orange)
Paper: Sucrose supplementation influences gut microbial diversity and functional shifts in Apis cerana indica. Deeptismita Nayak, et al. Front Microbiol. 2026 Jan 22;16(NA). PMC12908922, F4
Pathway figure: KEGG pathway on pentose phosphate pathway of the gut microbiota of A
